Increase in reactive oxygen species leading to growth inhibition via lipid peroxidation and decreased cell proliferation
Adverse outcome pathway 326, AOP-Wiki. Short name: ROS leading to growth inhibition via LPO and decreased cell proliferation
OECD status: Under Development

Abstract:
This adverse outcome pathway (AOP 326) describes a linear route by which increased reactive oxygen species (ROS) can lead to decreased organismal growth through lipid peroxidation-mediated impairment of mitochondrial bioenergetics. In this AOP, increased ROS is treated operationally as the molecular initiating event because it represents the earliest common measurable redox perturbation shared by many chemical and non-chemical stressors within the broader ROS-growth AOP network. Increased ROS leads to oxidative stress, which promotes lipid peroxidation. Oxidative damage to membrane lipids, particularly polyunsaturated fatty acids in cellular and mitochondrial membranes, can alter membrane integrity, proton conductance, mitochondrial membrane potential, and respiratory efficiency. These effects reduce coupling of oxidative phosphorylation (OXPHOS), decrease the cellular ATP pool, impair energy-dependent cellular proliferation, and ultimately reduce organismal growth.
AOP 326 reuses and connects established AOP-Wiki components from two important AOP contexts. The upstream oxidative stress component is associated with AOP 478, in which deposition of energy leads to oxidative stress through increased free radical generation, with subsequent oxidative molecular damage (AOP-Wiki, 2026a). This provides a curated AOP-Wiki context for the use of oxidative stress as a conserved hub KE downstream of free radical or ROS-producing stressors. The downstream bioenergetic and growth segment is directly associated with AOP 263, which causally links decreased coupling of OXPHOS to growth inhibition through ATP depletion and decreased cell proliferation and has been published in the OECD Series on Adverse Outcome Pathways (AOP-Wiki, 2026b; OECD, 2022; Song and Villeneuve, 2021). Thus, AOP 326 links an oxidative-stress/lipid-damage module to an OECD-endorsed bioenergetics-to-growth module. The AOP is relevant to environmental and human health contexts because ROS production, lipid peroxidation, mitochondrial ATP generation, cell proliferation, and organismal growth are broadly conserved in aerobic eukaryotes. Empirical support is derived from studies in algae, daphnids, mollusks, fish, mammalian systems, and human cells exposed to redox-active chemicals, metals, pesticides, hypoxia-reoxygenation, radiation, and endogenous oxidative stressors. This AOP can support mechanistic interpretation of oxidative stress-mediated growth impairment, assay selection, chemical prioritization, integrated approaches to testing and assessment (IATA), and development of quantitative AOP approaches for mitochondrial and oxidative stress-related toxicity.
Acknowledgement
This project was funded by the Research Council of Norway (RCN), grant no. RCN-315929 “EXPECT: In silico and experimental screening platform for characterizing environmental impact of industry development in the Arctic” (https://www.niva.no/en/projects/expect), the European Partnership for the Assessment of Risks from Chemicals (PARC) through European Union’s Horizon Europe research and innovation programme (Grant Agreement No 101057014, and supported by the NIVA Computational Toxicology Program, NCTP (https://www.niva.no/en/featured-pages/nctp, grant. No. RCN-342628).
AI disclosure
Artificial intelligence (AI) tools were used to support literature prioritization, review and AOP-Wiki page preparation in this work. AOP-helpFinder was used for automated literature mining, and ChatGPT (OpenAI) was used as an auxiliary tool for title and abstract screening, extraction of study metadata, and identification of potential weight-of-evidence indicators. AI-assisted outputs were used only to organize and prioritize information and were verified against the original sources by the authors before inclusion. Additional AI assistance was used for formatting, copy-editing, citation cross-checking, and harmonization of the AOP-Wiki pages. All scientific interpretations, weight-of-evidence judgments, final wording, and conclusions were determined and approved by the authors, who take full responsibility for the content and integrity of the work.

Events in order:
1. Molecular initiating event: Increase, Reactive oxygen species [cellular level]
2. Key event: Increase, Oxidative Stress [molecular level]
3. Key event: Increase, Lipid peroxidation [molecular level]
4. Key event: Decrease, Coupling of oxidative phosphorylation [cellular level]
5. Key event: Decrease, Adenosine triphosphate pool [cellular level]
6. Key event: Decrease, Cell proliferation [cellular level]
7. Adverse outcome: Decrease, Growth [individual level]

Causal links:
- Increase, Reactive oxygen species -> Increase, Oxidative Stress (adjacent, evidence high, quantitative understanding moderate)
- Increase, Oxidative Stress -> Increase, Lipid peroxidation (adjacent, evidence high, quantitative understanding moderate)
- Increase, Lipid peroxidation -> Decrease, Coupling of oxidative phosphorylation (adjacent, evidence high, quantitative understanding moderate)
- Decrease, Coupling of oxidative phosphorylation -> Decrease, Adenosine triphosphate pool (adjacent, evidence high, quantitative understanding high)
- Decrease, Adenosine triphosphate pool -> Decrease, Cell proliferation (adjacent, evidence high, quantitative understanding moderate)
- Decrease, Cell proliferation -> Decrease, Growth (adjacent, evidence high, quantitative understanding moderate)

Prototypical stressors: Heavy metals (cadmium, lead, copper, iron, nickel); Hydrogen peroxide (CAS 7722-84-1); Paraquat (CAS 4685-14-7); tert-Butyl hydroperoxide (CAS 75-91-2); Rotenone (CAS 83-79-4); Ionizing Radiation; Ultraviolet B radiation

Taxa (evidence): fish (high), mammals (high), crustaceans (moderate), green algae (high)
Life stages: All life stages (high)
Sex: Unspecific (high)

Background:
ROS are continuously formed during aerobic metabolism and can also be generated in response to environmental stressors. At controlled levels, ROS participate in redox signaling, whereas excessive ROS can disturb redox homeostasis and initiate oxidative stress (Schieber and Chandel, 2014; Sies et al., 2017). Lipids are important targets of oxidative attack because membrane phospholipids, especially those containing polyunsaturated fatty acyl chains, can undergo radical-driven peroxidation. Lipid peroxidation generates lipid hydroperoxides and secondary reactive products, including malondialdehyde and 4-hydroxy-2-nonenal, which can alter membrane structure, propagate oxidative damage, and affect protein and organelle function (Ayala et al., 2014).
AOP 326 was developed to represent the lipid peroxidation-driven linear route within the broader ROS-growth AOP network. This route was selected because lipid peroxidation is a well-established consequence of oxidative stress and because mitochondrial membranes are central determinants of OXPHOS coupling. Peroxidative modification of mitochondrial membrane lipids can alter membrane fluidity, proton leak, respiratory control, and mitochondrial membrane potential, providing a mechanistically coherent bridge from oxidative stress to impaired ATP production (Murphy, 2009; Nicholls and Ferguson, 2013; Ouillon et al., 2021). The downstream sequence from decreased coupling of OXPHOS to decreased ATP pool, decreased cell proliferation, and decreased growth is already represented in AOP 263 and provides the growth-relevant terminal module for AOP 326 (AOP-Wiki, 2026b; OECD, 2022; Song and Villeneuve, 2021).

Development strategy:
AOP 326 was developed using the principles described in OECD AOP guidance, including modular description of KEs and KERs, reuse of existing AOP-Wiki content where appropriate, evidence evaluation using biological plausibility, empirical support, essentiality, and quantitative understanding, and clear description of the biological domain of applicability (OECD, 2018, 2021). The purpose was to assemble a focused linear pathway from reusable AOP-Wiki elements rather than to create an isolated de novo pathway. This is particularly important because AOP 326 is one branch of the broader ROS-growth AOP network and because its KEs and KERs overlap with oxidative stress, mitochondrial dysfunction, energy metabolism, cell proliferation, and growth-related AOPs.
Reuse of existing AOP-Wiki content was considered at the beginning of development. AOP 478 was reviewed because it provides an AOP-Wiki precedent for oxidative stress as a central KE downstream of free radical generation, and because it describes oxidative stress as a pathway by which energy deposition can damage biological molecules (AOP-Wiki, 2026a). Although AOP 478 is not a lipid peroxidation-to-growth AOP, its use of KE 1392 (Increase, Oxidative stress) and its oxidative damage context support the upstream portion of AOP 326. AOP 263 was reviewed because it provides the directly relevant downstream module consisting of KE 1446 (Decrease, Coupling of OXPHOS), KE 1771 (Decrease, ATP pool), KE 1821 (Decrease, Cell proliferation), and AO 1521 (Decrease, Growth), together with KERs 2203, 2204, and 2205 (AOP-Wiki, 2026b; OECD, 2022; Song and Villeneuve, 2021). In AOP 326, the novel linking logic is therefore the connection of ROS-driven oxidative stress and lipid peroxidation to the existing OXPHOS-ATP-cell proliferation-growth module.
The evidence base was assembled through a structured AI-human hybrid workflow. Search terms were first developed for the events in the pathway, including KE names, synonyms, endpoint names, assay terms, taxa, and species. AOP-helpFinder was then used to search PubMed for co-occurrence of KE-related terms, following approaches previously described for literature mining in support of AOP development (Carvaillo et al., 2019; Jornod et al., 2022). The exported AOP-helpFinder results included PMIDs, titles, abstracts, and matched KE terms. Overlap analysis was applied to remove redundant hits and filter literature that was unrelated to the taxa or biological systems considered relevant to this AOP.
A large language model (LLM) was then used as an auxiliary screening and structuring tool. During abstract pre-screening, the LLM was used to extract study metadata such as stressor, species, biological system, dose or concentration, and exposure time; to identify whether a study provided evidence for biological plausibility, empirical support, essentiality, or quantitative understanding; and to flag indicators of dose-response, temporal, or incidence concordance. Studies were provisionally classified as high, medium, or low priority. High-priority studies were retrieved for full-text review, medium-priority studies were reserved for supporting evidence, and low-priority studies were documented as low relevance. For studies passing the abstract screen, the LLM was used to assist full-text review by organizing information relevant to the KER evidence table. All LLM outputs were checked manually against the full text by expert reviewers before any evidence was accepted.
The final phase consisted of manual expert curation. Experts verified the LLM-assisted extractions, populated KER evidence tables with methods, endpoints, results, weight-of-evidence categories, and references, and made final calls for biological plausibility, empirical support, essentiality, and evidence gaps. Targeted manual searches were also used to fill gaps identified during evidence curation, especially for the lipid peroxidation to OXPHOS coupling relationship and the downstream AOP 263 KERs. Searches focused on combinations of terms such as reactive oxygen species, oxidative stress, lipid peroxidation, malondialdehyde, 4-hydroxynonenal, mitochondrial membrane potential, proton leak, oxidative phosphorylation, ATP depletion, cell proliferation, growth inhibition, paraquat, copper, cadmium, hypoxia-reoxygenation, Daphnia, algae, bivalves, fish, and AOP. Studies were prioritized when they measured two or more KEs in the same biological system, reported exposure dose or concentration and time, or provided evidence relevant to dose-response, temporal, or incidence concordance.

Regulatory relevance (Decrease, Growth):
Growth is a regulatory relevant chronic toxicity endpoint for almost all organisms. Multiple OECD test guidelines have included growth either as a main endpoint of concern, or as an additional endpoint to be considered in the toxicity assessments. Relevant test guidelines include, but not only limited to:
-Test No. 201: Freshwater Alga and Cyanobacteria, Growth Inhibition Test
-Test No. 208: Terrestrial Plant Test: Seedling Emergence and Seedling Growth Test
-Test No. 211: Daphnia magna Reproduction Test
-Test No. 212: Fish, Short-term Toxicity Test on Embryo and Sac-Fry Stages
-Test No. 215: Fish, Juvenile Growth Test
-Test No. 221: Lemna sp. Growth Inhibition Test
-Test No. 228: Determination of Developmental Toxicity to Dipteran Dung Flies (Scathophaga stercoraria L. (Scathophagidae), Musca autumnalis De Geer (Muscidae))
-Test No. 241: The Larval Amphibian Growth and Development Assay (LAGDA)
-Test No. 407: Repeated Dose 28-day Oral Toxicity Study in Rodents
-Test No. 408: Repeated Dose 90-Day Oral Toxicity Study in Rodents
-Test No. 416: Two-Generation Reproduction Toxicity
-Test No. 422: Combined Repeated Dose Toxicity Study with the Reproduction/Developmental Toxicity Screening Test
-Test No. 443: Extended One-Generation Reproductive Toxicity Study
-Test No. 453: Combined Chronic Toxicity/Carcinogenicity Studies

Overall assessment:
The overall weight of evidence supporting AOP 326 is considered moderate to high. Biological plausibility is high for all six KERs in the pathway, reflecting well-established mechanistic connections between ROS, oxidative stress, lipid peroxidation, mitochondrial membrane integrity, OXPHOS coupling, ATP production, cell proliferation, and growth. The downstream bioenergetic module from decreased coupling of OXPHOS through decreased ATP pool and decreased cell proliferation to decreased growth (KERs 2203, 2204, 2205) is directly reused from OECD-endorsed AOP 263, which was published in the OECD Series on Adverse Outcome Pathways and has independently established high to moderate WoE for these relationships (OECD, 2022; Song and Villeneuve, 2021). The upstream oxidative stress-lipid peroxidation module is supported by high empirical concordance across algae, crustaceans, bivalves, fish, and mammalian systems. The novel linking relationship from lipid peroxidation to decreased OXPHOS coupling (KER 1599) is rated moderate in empirical support, as studies measuring both endpoints concurrently in the same experimental system are less common, although mechanistic evidence for cardiolipin oxidation and inner mitochondrial membrane integrity is strong. Essentiality is rated moderate to high, with the strongest support for the OXPHOS-to-ATP segment shared with AOP 263. Quantitative understanding is highest for the AOP 263-derived downstream module and low to moderate for the upstream lipid peroxidation-to-OXPHOS segment. The main uncertainties are the directionality and quantitative strength of the lipid peroxidation-to-OXPHOS relationship, given that mitochondrial dysfunction can also promote lipid peroxidation, and the potential for compensatory glycolytic ATP production to buffer depletion. AOP 326 is suitable for mechanistic interpretation, IATA development, and chemical prioritisation for oxidative stress-mediated growth impairment affecting mitochondrial energy metabolism (OECD, 2018; OECD, 2022; Becker et al., 2015).

Domain of applicability:
The domain of applicability for AOP 326 is broad across aerobic eukaryotic organisms in which ROS generation, oxidative stress responses, lipid peroxidation, mitochondrial oxidative phosphorylation, ATP-dependent cell proliferation, and growth are biologically relevant. The AOP is most applicable to taxa and life stages in which growth depends substantially on cell proliferation and energy supply, including algae, developing aquatic organisms, juvenile fish, and proliferating mammalian or human cells. It is also relevant to adult organisms when growth, regeneration, tissue condition, or organismal size is influenced by mitochondrial energy metabolism.
The stressor domain is also broad and includes direct ROS generators, redox-cycling chemicals, metals, pesticides, mitochondrial toxicants, hypoxia-reoxygenation, and radiation. Because the MIE is defined operationally as increased ROS rather than as a chemical-specific interaction, AOP 326 should be applied to stressors that can be shown to increase ROS or oxidative stress and to produce evidence consistent with lipid peroxidation and mitochondrial bioenergetic impairment. Environmental factors such as temperature, oxygen availability, diet, lipid composition, nutrient status, and antioxidant capacity may modulate the pathway by altering ROS production, lipid susceptibility to peroxidation, mitochondrial coupling, or growth rate.

Essentiality of the key events:
Essentiality is evaluated for the overall AOP based on whether preventing or modifying upstream KEs changes downstream KEs or the AO. Direct essentiality evidence is strongest for the AOP 263 downstream module, where removal of mitochondrial uncouplers or restoration of coupling can restore mitochondrial membrane potential and ATP production. Essentiality for lipid peroxidation is biologically plausible and supported by intervention and association studies, but direct experiments showing that blocking lipid peroxidation prevents all downstream events are less common.
Key event | Essentiality | Rationale | Experimental manipulation evidence (KE knock-out / inhibition / rescue) | Uncertainties
Event 1115: Reactive oxygen species, increased | Moderate | ROS scavenging or antioxidant interventions frequently attenuate oxidative stress and downstream lipid peroxidation in oxidative stress models. ROS is also used as a common early perturbation in the broader ROS-growth AOP network (Schieber and Chandel, 2014; Sies et al., 2017). | Indirect (stop/attenuation): antioxidant and ROS-scavenger pre-treatment reduces oxidative stress and downstream damage across oxidative-stress models (Schieber and Chandel, 2014; Sies et al., 2017). No selective single-source ROS knock-out is available. | ROS also participate in normal signaling; increased ROS does not always progress to adversity if antioxidant and repair systems compensate.
Event 1392: Oxidative stress, increased | Moderate to high | Oxidative stress is required for lipid peroxidation when ROS production exceeds antioxidant buffering. AOP 478 supports oxidative stress as a central KE downstream of free radical generation (AOP-Wiki, 2026a). | Indirect: modulation of antioxidant capacity alters progression to oxidative macromolecular damage; oxidative stress is the curated hub KE in endorsed AOP 478 (AOP-Wiki, 2026a; Carrothers et al., 2025). | Oxidative stress can be measured using multiple indirect biomarkers; equivalence across methods is not always clear.
Event 1445: Lipid peroxidation, increased | Moderate | Lipid peroxidation can alter membrane properties and generate reactive aldehydes that affect mitochondrial function (Ayala et al., 2014). Dietary PUFA studies in Daphnia show higher lipid peroxidation with lower mitochondrial membrane potential (Moore et al., 2023), supporting a causal role in mitochondrial impairment. | Indirect: antioxidant intervention attenuates lipid peroxidation in oxidative-stress models; direct block-and-rescue isolating LPO from other oxidative damage is uncommon (Murphy, 2009; Ouillon et al., 2021). | Direct blocking experiments are limited; lipid peroxidation may be both a cause and consequence of mitochondrial dysfunction.
Event 1446: Coupling of OXPHOS, decreased | High | This KE is reused from AOP 263. Evidence from AOP 263 supports essentiality because removal of uncouplers or restoration of coupling can recover mitochondrial membrane potential and ATP levels, reducing downstream impairment (AOP-Wiki, 2026b; OECD, 2022; Song and Villeneuve, 2021). | Direct (rescue): removal of uncouplers or restoration of coupling recovers mitochondrial membrane potential and ATP in the endorsed AOP 263 module (AOP-Wiki, 2026b; OECD, 2022; Song and Villeneuve, 2021). | Mild uncoupling can sometimes reduce ROS generation and may be adaptive; severity and duration determine progression.
Event 1771: ATP pool, decreased | Moderate | ATP depletion is a direct consequence of impaired OXPHOS coupling and is associated with reduced cell proliferation and cytotoxicity in multiple systems. AOP 263 identifies ATP depletion as an intermediate KE linking OXPHOS uncoupling to reduced proliferation (AOP-Wiki, 2026b; OECD, 2022). | Indirect: ATP-restoration experiments reduce downstream injury/proliferation deficits; central KE in endorsed AOP 263 (Leist et al., 1997; Nicotera et al., 1998; OECD, 2022). | Cells may compensate through glycolysis or other energy pathways; total ATP may recover transiently depending on exposure scenario.
Event 1821: Cell proliferation, decreased | Moderate | Growth depends on accumulation of cell number and biomass. AOP 263 provides evidence that decreased cell proliferation links ATP depletion to decreased growth (AOP-Wiki, 2026b; OECD, 2022; Song and Villeneuve, 2021). | Indirect: proliferation deficit links bioenergetic/genotoxic upstream to growth; reused from endorsed AOP 263 with KER 2205 (AOP-Wiki, 2026d; Conlon and Raff, 1999; OECD, 2022; Song and Villeneuve, 2021). | Growth can be influenced by cell size, metabolism, development, nutrient status, and cell death, not proliferation alone.
Event 1521: Growth, decreased (AO) | Not applicable (AO) | Growth is the adverse outcome and is regulatory relevant across algae, aquatic invertebrate, fish, amphibian, and plant test systems. AOP 263 provides precedent for using decreased growth as the AO in a mitochondrial bioenergetics AOP (OECD, 2022; Song and Villeneuve, 2021). | As the adverse outcome, essentiality is assessed for upstream KEs; AOP 263 provides precedent for decreased growth as an AO downstream of these modules (OECD, 2022; Song and Villeneuve, 2021). | Growth is an integrative endpoint and can arise through multiple independent or interacting mechanisms.

Weight of evidence:
Evidence assessment is organized by KER. Calls follow OECD weight-of-evidence considerations for biological plausibility, empirical support, and quantitative understanding (OECD, 2018, 2021).
Biological plausibility of KERs
KER | Biological plausibility call | Rationale
Relationship 2009: ROS increase leads to oxidative stress increase | High | The relationship is mechanistically established because oxidative stress reflects an imbalance between oxidant production and antioxidant capacity, and ROS are primary oxidant species in cellular redox biology (Schieber and Chandel, 2014; Sies et al., 2017). AOP 478 provides a curated AOP-Wiki context for oxidative stress downstream of free radical generation (AOP-Wiki, 2026a).
Relationship 3116: oxidative stress increase leads to lipid peroxidation increase | High | Free radicals and other ROS can initiate peroxidation of polyunsaturated fatty acids in membranes, generating lipid hydroperoxides and reactive aldehydes such as MDA and 4-HNE (Ayala et al., 2014; Sies et al., 2017).
Relationship 1599: lipid peroxidation increase leads to decreased coupling of OXPHOS | High | Mitochondrial coupling depends on the integrity and composition of the inner mitochondrial membrane. Lipid peroxidation can disrupt membrane properties, promote proton leak, alter membrane potential, and impair respiratory control (Murphy, 2009; Nicholls and Ferguson, 2013; Ouillon et al., 2021).
Relationship 2203: decreased coupling of OXPHOS leads to decreased ATP pool | High | This relationship is directly reused from AOP 263. OXPHOS coupling is a major determinant of ATP production in aerobic eukaryotic cells; reduced coupling lowers ATP synthesis efficiency (AOP-Wiki, 2026b; OECD, 2022; Song and Villeneuve, 2021).
Relationship 2204: decreased ATP pool leads to decreased cell proliferation | High | This relationship is reused from AOP 263. Cell proliferation requires ATP for DNA replication, mitosis, biosynthesis, and maintenance of cellular processes; ATP depletion therefore plausibly reduces proliferation (AOP-Wiki, 2026b; OECD, 2022; Bonora et al., 2012; Song and Villeneuve, 2021).
Relationship 2205: decreased cell proliferation leads to decreased growth | High | This relationship is reused from AOP 263. Organismal, tissue, and population growth require accumulation of cells and biomass; sustained reduction in proliferation is therefore expected to reduce growth (AOP-Wiki, 2026b; Conlon and Raff, 1999; OECD, 2022).
Empirical support for KERs
KER | Empirical support call | Rationale | Inconsistencies or evidence gaps
Relationship 2009: ROS increase leads to oxidative stress increase | High | Multiple studies demonstrate concordance between ROS or ROS-producing stressors and oxidative stress markers. Paraquat increased ROS and antioxidant enzyme responses in Chlorella vulgaris (Qian et al., 2009). Paraquat also induced oxidative stress responses and lipid peroxidation in Daphnia magna (Barata et al., 2005). | ROS is often measured indirectly and may be transient; oxidative stress biomarkers vary by assay and tissue.
Relationship 3116: oxidative stress increase leads to lipid peroxidation increase | High | Oxidative stress and lipid peroxidation are often observed together. Copper increased antioxidant enzyme activity and MDA/TBARS in freshwater green microalgae (Knauert and Knauer, 2008). Paraquat and other redox-cycling stressors induced lipid peroxidation in algae and Daphnia (Barata et al., 2005; Esperanza et al., 2015; Qian et al., 2009). In the aquatic macrophyte Lemna minor, gamma radiation and the respiratory uncoupler 3,5-dichlorophenol induced a concordant oxidative stress to lipid peroxidation sequence preceding growth inhibition (Xie et al., 2018; Xie et al., 2019; Xie et al., 2022). | Lipid peroxidation can occur at different times than enzyme responses, and MDA/TBARS assays have specificity limitations.
Relationship 1599: lipid peroxidation increase leads to decreased coupling of OXPHOS | Moderate | Dietary PUFA manipulation in Daphnia showed higher lipid peroxidation associated with lower mitochondrial membrane potential (Moore et al., 2023). Cyclic hypoxia in Mya arenaria increased proton leak and reduced OXPHOS coupling efficiency, consistent with oxidative lipid and membrane damage effects on mitochondrial coupling (Ouillon et al., 2021). In Lemna minor, gamma radiation and 3,5-dichlorophenol reduced mitochondrial membrane potential downstream of lipid peroxidation, providing primary-producer support for the lipid-peroxidation to OXPHOS-coupling link (Xie et al., 2018; Xie et al., 2019). | Direct studies measuring lipid peroxidation and OXPHOS coupling in the same exposure series are limited; mitochondrial dysfunction can also promote lipid peroxidation, complicating directionality.
Relationship 2203: decreased coupling of OXPHOS leads to decreased ATP pool | High | AOP 263 reports strong evidence for this KER. Experimental studies with mitochondrial toxicants and uncouplers show concordance between impaired mitochondrial function and reduced ATP production across cell types and taxa (AOP-Wiki, 2026b; OECD, 2022; Song and Villeneuve, 2021). Cadmium exposure in oysters reduced state 3 respiration and affected mitochondrial bioenergetics (Sokolova et al., 2005). | Compensatory glycolysis or altered metabolic demand can obscure total ATP changes.
Relationship 2204: decreased ATP pool leads to decreased cell proliferation | Moderate to high | AOP 263 provides curated evidence that ATP depletion is associated with reduced cell proliferation, with dose and incidence concordance in several systems (AOP-Wiki, 2026b; OECD, 2022; Song and Villeneuve, 2021). In Chlamydomonas reinhardtii, paraquat caused ATP depletion and cell injury/death or growth-related effects in multiple-endpoint assays (Nestler et al., 2012; Jamers and De Coen, 2010). | Total ATP assays may partly reflect cell number or viability; separating ATP depletion from cytotoxicity requires careful study design.
Relationship 2205: decreased cell proliferation leads to decreased growth | Moderate | AOP 263 supports this KER using evidence that reduced proliferation contributes to growth inhibition across taxa (AOP-Wiki, 2026b; OECD, 2022; Song and Villeneuve, 2021). Algal cell density and growth rate endpoints are directly linked to cell proliferation; reduced proliferation also supports developmental growth impairment in animals. | Growth is influenced by both cell number and cell size, as well as energy allocation, development, and environmental conditions.
Inconsistencies and uncertainties
The main uncertainty for AOP 326 is the directionality and quantitative strength of the lipid peroxidation to OXPHOS coupling relationship. Lipid peroxidation can impair mitochondrial membranes, but mitochondrial dysfunction can also enhance ROS generation and thereby increase lipid peroxidation. The linear AOP represents one biologically plausible and empirically supported direction within a broader feedback-prone network. A second uncertainty is that mild mitochondrial uncoupling may reduce ROS production and serve as an adaptive response, whereas severe or sustained uncoupling reduces ATP synthesis and supports adverse outcomes. Finally, growth is a multifactorial endpoint; reduced cell proliferation is an important contributor, but organismal growth may also be influenced by nutrient status, development, endocrine regulation, cell death, and environmental factors.

Known modulating factors:
Modulating factor | Influence or outcome | KER(s) involved
Antioxidant capacity and redox buffering | Higher antioxidant capacity reduces oxidative stress and lipid peroxidation; depletion or inhibition of antioxidant systems increases progression probability (Sies et al., 2017). | 2009, 3116
Membrane lipid composition and PUFA content | High PUFA content increases susceptibility to lipid peroxidation and may increase effects on membrane potential and mitochondrial coupling (Ayala et al., 2014; Moore et al., 2023). | 3116, 1599
Mitochondrial density and metabolic demand | Cells or taxa with high mitochondrial demand may be more susceptible to OXPHOS impairment and ATP depletion (Murphy, 2009; Nicholls and Ferguson, 2013). | 1599, 2203
Oxygen availability and hypoxia-reoxygenation | Fluctuating oxygen can increase ROS production, proton leak, and mitochondrial bioenergetic disruption (Ouillon et al., 2021). | 2009, 3116, 1599
Temperature | Temperature modifies membrane properties, oxygen demand, ROS production, and growth rate, potentially altering all downstream relationships. | Multiple
Compensatory energy metabolism | Glycolysis and other ATP-generating pathways can buffer ATP depletion after OXPHOS impairment. | 2203, 2204
Life stage and growth rate | Rapidly growing or developing systems may be more sensitive to ATP depletion and reduced proliferation. | 2204, 2205

Quantitative considerations:
Quantitative understanding varies across the AOP. The downstream AOP 263 module has the strongest quantitative foundation, whereas upstream oxidative stress and lipid peroxidation relationships are more often described qualitatively or semi-quantitatively.
KER | Quantitative understanding call | Rationale
2009: ROS increase to oxidative stress increase | Low to moderate | ROS measurements are reactive, transient, and assay-dependent. Quantitative relationships can be developed within a defined assay system, but generalizable prediction across taxa and stressors remains limited (Sies et al., 2017).
3116: oxidative stress increase to lipid peroxidation increase | Low to moderate | Dose-response relationships are reported for oxidative stress markers and lipid peroxidation in several systems, but assay differences and lipid composition strongly affect response magnitude (Ayala et al., 2014; Knauert and Knauer, 2008).
1599: lipid peroxidation increase to decreased OXPHOS coupling | Low to moderate | Some quantitative associations exist between lipid peroxidation and mitochondrial membrane potential or coupling efficiency, but models generalizable across taxa and membrane types are not yet established (Moore et al., 2023; Ouillon et al., 2021).
2203: decreased OXPHOS coupling to decreased ATP pool | High | AOP 263 reports strong quantitative understanding, supported by bioenergetic theory and models linking mitochondrial coupling and ATP production (AOP-Wiki, 2026b; OECD, 2022; Song and Villeneuve, 2021).
2204: decreased ATP pool to decreased cell proliferation | Moderate | Quantitative relationships are available in defined cell systems, but thresholds depend on cell type, metabolic state, and viability effects (AOP-Wiki, 2026b; OECD, 2022).
2205: decreased cell proliferation to decreased growth | Moderate | Growth models provide quantitative relationships between proliferation and tissue or organismal growth, but extrapolation across species and exposure contexts remains uncertain (Conlon and Raff, 1999; OECD, 2022).
BMD/POD-anchored concordance
The following benchmark-dose/point-of-departure (BMD/POD) concordance table anchors AOP 326 to quantitative cross-KE ordering, in line with Handbook section 4C. The multiomics point-of-departure (moPOD) dataset for gamma-irradiated Daphnia magna (Song et al., 2023) provides POD magnitudes for increased ROS, decreased ATP, decreased OXPHOS coupling, and cell death, demonstrating the expected upstream-to-downstream POD ordering (more sensitive PODs upstream). The moPOD is presented as POD magnitude evidence, not as a causal re-ordering of KEs. The Lemna minor EDR50 range provides a whole-pathway apical anchor in an aquatic primary producer.
Key event (functional category) | POD metric | POD value (mGy/h) | POD ordering | Source
KE 1115: ROS, increased (mROS) | moPOD (multiomics POD) | 0.4 | 1 (most sensitive) | Song et al., 2023
KE 1771: ATP pool, decreased | moPOD | 2.5 | 2 | Song et al., 2023
KE 1446: OXPHOS coupling, decreased (UPS/OXPHOS module) | moPOD | 42.3 | 3 | Song et al., 2023
KE 55: Cell injury/death (apoptosis) | moPOD | 42.3 | 3 (least sensitive) | Song et al., 2023
Upstream KE chain → growth (Lemna minor, gamma) | EDR50 (growth) | 31.5–54.8 (mGy/h) | whole-pathway apical | Xie et al., 2018, 2019, 2022

Potential applications:
AOP 326 can support mechanistic interpretation of growth impairment caused by oxidative stressors that induce lipid peroxidation and mitochondrial bioenergetic dysfunction. The AOP is particularly relevant for hazard identification and chemical prioritization when evidence indicates increased ROS or oxidative stress together with lipid peroxidation, mitochondrial membrane potential changes, OXPHOS impairment, ATP depletion, reduced proliferation, or growth inhibition. The AOP may also support IATA development by linking upstream NAM endpoints, such as ROS assays, lipid peroxidation markers, mitochondrial membrane potential, oxygen consumption rate, ATP content, and proliferation assays, to an apical growth endpoint.
AOP 326 can also support chemical grouping and read-across for stressors that share evidence of oxidative lipid damage and mitochondrial bioenergetic impairment. Because oxidative stress and lipid peroxidation are not chemical-specific, this AOP should not be used as a stand-alone basis for regulatory decisions. Instead, it should be used as part of a weight-of-evidence framework that considers stressor mode of action, exposure context, taxonomic relevance, assay specificity, and concordance across multiple KEs. The AOP also highlights important method-development needs, particularly standardized assays for lipid peroxidation, mitochondrial coupling, and ATP depletion that can be applied across taxa and integrated into quantitative AOP approaches.

References:
AOP-Wiki. 2026a. AOP 478: Deposition of energy leading to occurrence of cataracts. Collaborative Adverse Outcome Pathway Wiki. Available from: https://aopwiki.org/aops/478.
AOP-Wiki. 2026b. AOP 263: Uncoupling of oxidative phosphorylation leading to growth inhibition via decreased cell proliferation. Collaborative Adverse Outcome Pathway Wiki. Available from: https://aopwiki.org/aops/263.
Ayala A, Munoz MF, Arguelles S. 2014. Lipid peroxidation: production, metabolism, and signaling mechanisms of malondialdehyde and 4-hydroxy-2-nonenal. Oxidative Medicine and Cellular Longevity 2014:360438.
Barata C, Varo I, Navarro JC, Arun S, Porte C. 2005. Antioxidant enzyme activities and lipid peroxidation in the freshwater cladoceran Daphnia magna exposed to redox cycling compounds. Comparative Biochemistry and Physiology Part C: Toxicology & Pharmacology 140:175-186.
Bonora M, Patergnani S, Rimessi A, De Marchi E, Suski JM, Bononi A, Giorgi C, Marchi S, Missiroli S, Poletti F, Wieckowski MR, Pinton P. 2012. ATP synthesis and storage. Purinergic Signaling 8:343-357.
Carvaillo JC, Barouki R, Coumoul X, Audouze K. 2019. Linking bisphenol S to adverse outcome pathways using a combined text mining and systems biology approach. Environmental Health Perspectives 127:047005.
Cherkasov AS, Biswas PK, Ridings DM, Ringwood AH, Sokolova IM. 2006. Effects of acclimation temperature and cadmium exposure on cellular energy budgets in the marine mollusk Crassostrea virginica: linking cellular and mitochondrial responses. Journal of Experimental Biology 209:1274-1284.
Conlon I, Raff M. 1999. Size control in animal development. Cell 96:235-244.
Esperanza M, Cid A, Herrero C, Rioboo C. 2015. Acute effects of a prooxidant herbicide on the microalga Chlamydomonas reinhardtii: screening cytotoxicity and genotoxicity endpoints. Aquatic Toxicology 165:210-221.
Jamers A, De Coen W. 2010. Effect assessment of the herbicide paraquat on a green alga using differential gene expression and biochemical biomarkers. Environmental Toxicology and Chemistry 29:893-901.
Jornod F, Jaylet T, Blaha L, Sarigiannis D, Tamisier L, Audouze K. 2022. AOP-helpFinder webserver: a tool for comprehensive analysis of the literature to support adverse outcome pathways development. Bioinformatics 38:1173-1175.
Knauert S, Knauer K. 2008. The role of reactive oxygen species in copper toxicity to two freshwater green microalgae. Journal of Phycology 44:311-321.
Moore TD, Martin-Creuzburg D, Yampolsky LY. 2023. Diet effects on longevity, heat tolerance, lipid peroxidation and mitochondrial membrane potential in Daphnia. Oecologia 202:151-163.
Murphy MP. 2009. How mitochondria produce reactive oxygen species. Biochemical Journal 417:1-13.
Nestler H, Groh KJ, Schonenberger R, Eggen RIL, Suter MJF. 2012. Multiple-endpoint assay provides a detailed mechanistic view of responses to herbicide exposure in Chlamydomonas reinhardtii. Aquatic Toxicology 110-111:214-224.
Nicholls DG, Ferguson SJ. 2013. Bioenergetics 4. London: Academic Press.
Nicotera P, Leist M, Ferrando-May E. 1998. Intracellular ATP, a switch in the decision between apoptosis and necrosis. Toxicology Letters 102-103:139-142. https://doi.org/10.1016/S0378-4274(98)00298-7
OECD. 2018. Users' handbook supplement to the guidance document for developing and assessing adverse outcome pathways. OECD Series on Adverse Outcome Pathways No. 1. Paris: OECD Publishing.
OECD. 2021. Guidance document for the scientific review of adverse outcome pathways. OECD Series on Testing and Assessment No. 344. Paris: OECD Publishing.
OECD. 2022. Uncoupling of oxidative phosphorylation leading to growth inhibition via decreased cell proliferation. OECD Series on Adverse Outcome Pathways No. 28. Paris: OECD Publishing.
Ouillon N, Sokolov EP, Otto S, Rehder G, Sokolova IM. 2021. Effects of variable oxygen regimes on mitochondrial bioenergetics and reactive oxygen species production in a marine bivalve, Mya arenaria. Journal of Experimental Biology 224:jeb237156.
Qian H, Chen W, Sun L, Jin Y, Liu W, Fu Z. 2009. Inhibitory effects of paraquat on photosynthesis and the response to oxidative stress in Chlorella vulgaris. Ecotoxicology 18:537-543.
Schieber M, Chandel NS. 2014. ROS function in redox signaling and oxidative stress. Current Biology 24:R453-R462.
Sies H, Berndt C, Jones DP. 2017. Oxidative stress. Annual Review of Biochemistry 86:715-748.
Sokolova IM, Sokolov EP, Ponnappa KM. 2005. Cadmium exposure affects mitochondrial bioenergetics and gene expression of key mitochondrial proteins in the eastern oyster Crassostrea virginica Gmelin (Bivalvia: Ostreidae). Aquatic Toxicology 73:242-255.
Song Y, Villeneuve DL. 2021. Uncoupling of oxidative phosphorylation leading to growth inhibition via decreased cell proliferation. Environmental Toxicology and Chemistry 40:2951-2963.
Xie L, Gomes T, Solhaug KA, Song Y, Tollefsen KE. 2018. Linking mode of action of the model respiratory and photosynthesis uncoupler 3,5-dichlorophenol to adverse outcomes in Lemna minor. Aquatic Toxicology 197:98-108. https://doi.org/10.1016/j.aquatox.2018.02.005
Xie L, Solhaug KA, Song Y, Brede DA, Lind OC, Salbu B, Tollefsen KE. 2019. Modes of action and adverse effects of gamma radiation in an aquatic macrophyte Lemna minor. Science of the Total Environment 680:23-34. https://doi.org/10.1016/j.scitotenv.2019.05.016
Xie L, Song Y, Petersen K, Solhaug KA, Lind OC, Brede DA, Salbu B, Tollefsen KE. 2022. Ultraviolet B modulates gamma radiation-induced stress responses in Lemna minor at multiple levels of biological organisation. Science of the Total Environment 846:157457. https://doi.org/10.1016/j.scitotenv.2022.157457